Regulon: Rex regulon
Species: Thermoanaerobacter ethanolicus X514
Database: RegPrecise 3
Biological process: Energy metabolism
Effector: NADH
Regulator family: Rex
Regulator locus tag: Teth514_0496
Regulog: Rex - Thermoanaerobacterales
Regulator type: Transcription factor
Regulation mode: repressor
Size: 16 genes in 11 operons
Method: comparative genomics reconstruction; positions are relative to the first gene's start codon

Regulated operons:
Operon hydG
  Site: TTGTTGAAAAATTAACAA at -87 (score 5.5)
  hydG (Teth514_0530): [Fe] hydrogenase maturation protein HydG
Operon hydC-CLOLEP_03890-hydD-hydB-hydA
  Sites: TTGTTAAAAATTTAATAA at -106 (score 5.6); ATGATATAATATTGACGA at -84 (score 4.6)
  hydC (Teth514_2142): NAD-reducing Fe-hydrogenase, subunit HydC (EC 1.12.7.2)
  CLOLEP_03890 (Teth514_2141): histidine kinase
  hydD (Teth514_2140): NAD-reducing Fe-hydrogenase, ferredoxin subunit HydD (EC 1.12.7.2)
  hydB (Teth514_2139): NAD-reducing Fe-hydrogenase, subunit HydB (EC 1.12.7.2)
  hydA (Teth514_2138): NAD-reducing Fe-hydrogenase, subunit HydA (EC 1.12.7.2)
Operon fnorB-fnorA
  Site: TTGGCAAAAAAATAACAA at -113 (score 5.3)
  fnorB (Teth514_0652): ferredoxin-NADP(+) reductase subunit beta
  fnorA (Teth514_0651): ferredoxin-NADP(+) reductase subunit alpha
Operon adhB
  Sites: TTGATAAATTTTTAACTA at -113 (score 5.4); TTGTAAAAAATTTAACAA at -80 (score 5.6)
  adhB (Teth514_0653): Alcohol dehydrogenase (EC 1.1.1.1), Zn-dependent
Operon adhA
  Site: TTGTTATAAATTTAACAA at -33 (score 5.7)
  adhA (Teth514_0564): Alcohol dehydrogenase (EC 1.1.1.1), Fe-dependent
Operon adhA
  Sites: TTGATTATTTTTTAACAA at -64 (score 5.2); TTGATATAAATTTTACAA at -31 (score 5.2)
  adhA (Teth514_0654): Alcohol dehydrogenase (EC 1.1.1.1), Fe-dependent
Operon rex
  Site: TTGACAAAAAATTTACAA at -59 (score 5.3)
  rex (Teth514_0496): Redox-sensitive transcriptional regulator Rex
Operon TTE0622
  Site: TTGATATTTATTTGACAT at -74 (score 4.8)
  TTE0622 (Teth514_0252): membrane spanning protein
Operon noxE
  Sites: TTGTTAATAAAAAATCAA at -162 (score 5); TTGATATTTTATTGACAT at -112 (score 4.8)
  noxE (Teth514_1131): NADH oxidase (EC 1.6.99.3)
Operon adhE
  Sites: TTGTTAAATGAATAACAA at -151 (score 5.4); TTGTTAAATTATTAACAC at -32 (score 5.4)
  adhE (Teth514_0627): Alcohol dehydrogenase (EC 1.1.1.1), Fe-dependent; Acetaldehyde dehydrogenase (EC 1.2.1.10)
Operon COG4739
  Site: TTGATAAAATTTTATCAA at -98 (score 5.5)
  COG4739 (Teth514_0970): Ferredoxin domain containing protein
